Reaction: 2-n-Propyl-2-pentenoic acid <=> 3-Hydroxyvalproic acid
KEGG reaction R08338

Equation:
2-n-Propyl-2-pentenoic acid <=> 3-Hydroxyvalproic acid

Compounds:
3-Hydroxyvalproic acid (C16651, C8H16O3)
2-n-Propyl-2-pentenoic acid (C16653, C8H14O2)

Substrate-product pairs:
3-Hydroxyvalproic acid / 2-n-Propyl-2-pentenoic acid (RC02279)

Pathways:
Drug metabolism - cytochrome P450 (map00982)

Comment:
unclear reaction
incomplete reaction
